an N-acyl-D-mannosamine 6-phosphate (cpd39976) in ModelSEED biochemistry

formula C7H11NO9PR, charge -2; SMILES *C(=O)N[C@H](C=O)[C@@H](O)[C@H](O)[C@H](O)COP(=O)([O-])[O-]

Synonyms: N-acyl-D-mannosamine 6-phosphate dianion

ChEBI 57666

Formed in:
- ATP + an N-acyl-D-mannosamine <=> ADP + H+ + an N-acyl-D-mannosamine 6-phosphate (rxn49575)
- CPD-1062 <=> an N-acyl-D-mannosamine 6-phosphate (rxn49581)
Consumed in:
- H2O + Phosphoenolpyruvate + an N-acyl-D-mannosamine 6-phosphate <=> Phosphate + N-Acylneuraminate 9-phosphate (rxn48833)